Pathway figure: METTL3-mediated m6A mRNA modification promotes esophageal cancer initiation and progression via Notch signaling pathway
Paper: PMC8416973
